Reaction: H+ + NADPH + 15-Keto-prostaglandin E1 <-> NADP+ + 13,14-Dihydro-15-keto-prostaglandin E1 (SABIO-RK)
MetaNetX Reaction: MNXR129130
Rhea Reaction: 50586 50587 50584 50585

Mus musculus: 15-oxoprostaglandin 13-oxidase (EC 1.3.1.48).
  - 15-Keto-prostaglandin E1 + H+ + NADPH => 13,14-Dihydro-15-keto-prostaglandin E1 + NADP+; rate law Michaelis-Menten; recombinant; pH 7.4, 37 °C; kcat/Km(15-Keto-prostaglandin E1) 3585 ± 228.3 M^-1 s^-1, concentration(NADPH) 0.0005 M, Vmax 1.917e-06 ± 8e-08 katal g^-1, kcat 0.1233 ± 0.008333 s^-1, Km(15-Keto-prostaglandin E1) 3.44e-05 ± 1.01e-05 M
Also curated for: Mus musculus EC 1.3.1.48 15-oxoprostaglandin 13-oxidase (PMID 17449869).